Apoptosis: Extrinsic pathway: Initiated by death receptors (e
Targeting panoptosis: a narrative review of its therapeutic potential in kidney disease. Yuxin Guo, et al. BMC Nephrol. 2025;26(NA). PMC12481750, F1

Apoptosis: Extrinsic pathway: Initiated by death receptors (e.g., TNF receptors), leading to the activation of Caspase-8 and Caspase-3/7, and culminating in apoptosis. This pathway involves key players like TRADD, TRAF2, and cIAP1/2;Intrinsic pathway: Triggered by mitochondrial release of CytC, which activates Caspase-9 and Caspase-3/7, resulting in apoptosis.Necroptosis: Initiated by RIPK1-mediated activation of RIPK3, followed by phosphorylation of MLKL. This leads to the formation of membrane pores and the release of DAMPs.Pyroptosis: Activated by Caspase-1 (canonical pathway) or Caspase-4/5/11 (non-canonical pathway), which cleave GSDMD to form membrane pores and release IL-1β and IL-18.Apoptosis and Pyroptosis: Caspase-8 can directly activate GSDMD or participate in inflammasome formation to induce pyroptosis. Necroptosis and Pyroptosis: RIPK3/MLKL interacts with the NLRP3 inflammasome, allowing RIPK3 and MLKL to activate the NLRP3 inflammasome under specific conditions. Apoptosis and Necroptosis: Caspase-8 activity determines whether cell death proceeds via apoptosis or necroptosis, with RIPK1 playing a regulatory role in both pathways

Automatic matches of the figure's words to Homo sapiens gene names (unchecked): TNF, IFNAR2, IFNAR1, TRADD, TRAF2, RIPK1, FADD, RIPK3, BAX, NLRC4, NLRP3, AIM2, XIAP, GSDMD, MLKL
